Pathway figure: miRNA-mediated regulation of BCSCs via targeting the PI3K/AKT/mTOR signaling pathway
Paper: MicroRNA regulation of cancer stem cells in the pathogenesis of breast cancer. Tong Niu, et al. Cancer Cell Int. 2021;21:31. PMC7792222, F4
Candidate Homo sapiens genes, from OCR of the figure and alias matching: PTEN, PDK1, MTOR

Caption: miRNA-mediated regulation of BCSCs via targeting the PI3K/AKT/mTOR signaling pathway. AKT is activated by various signals including RTKs, integrins, B and T cell receptors, cytokine receptors and GPCRs through PIP3 produced by PI3Ks. PIP3 interacts with the PH domain of AKT and recruits AKT to the cell membrane, allowing PDK1 to phosphorylate AKT-Thr308. mTOR acts both as a downstream effector and an activator of AKT by phosphorylating AKT-Ser473. Dually-phosphorylated AKT fully activates the PI3K/AKT/mTOR signaling pathway. The immediate targets of miRNAs are marked
